Swainston2016 - Reconstruction of human metabolic network (Recon 2.2) (BioModels MODEL1603150001): Selenoamino acid metabolism
Organism: Homo sapiens
16 reactions and 22 genes.

1. Se-Adenosylselenohomocysteine hydrolase, EC 3.3.1.1
   H2O + L-adenosylselenohomocysteine → adenosine + Se-methylselenocysteine  (cytoplasm)
   Genes: AHCYL2 [HGNC:22204] or AHCY [HGNC:343] or AHCYL1 [HGNC:344]

2. selanocystathionine beta-synthase, EC 4.2.1.22
   L-serine + Se-methylselenocysteine → H2O + selenocystathionine  (cytoplasm)
   Genes: CBS [HGNC:1550]
   Evidence: PMID 6461656

3. selanocystathionine g-lyase, EC 4.4.1.1
   H2O + selenocystathionine → ammonium + 2-oxobutanoate + selenocysteine  (cytoplasm)
   Genes: CTH [HGNC:2501]
   Evidence: PMID 6461656

4. selenocysteine lyase, EC 4.4.1.16
   1,4-dithiothreitol + selenocysteine → H+ + L-alanine + trans-1,2-dithiane-4,5-diol + selenide  (cytoplasm)
   Genes: SCLY [HGNC:18161]
   Evidence: PMID 10692412

5. Selenophosphate synthase, EC 2.7.9.3
   H2O + ATP(4-) + selenide → phosphate + AMP(2-) + selenophosphate + 2 H+  (cytoplasm)
   Genes: SEPHS1 [HGNC:19685] or SEPHS2 [HGNC:19686]
   Evidence: PMID 6461656, 8811175

6. selenocysteine lyase
   pyridoxine 5'-phosphate(2-) + selenocysteine → H+ + L-alanine + pyridoxal 5'-phosphate(2-) + selenide  (cytoplasm)
   Genes: SCLY [HGNC:18161]
   Evidence: PMID 1483038
   Note: Added based on PMID: 1483038 - pyridoxal 5 phosphate is required, it is not completely clear however if it is also the reduced/oxidized compound NJ

7. selenate adenylyltransferase, EC 2.7.7.4
   ATP(4-) + H+ + selenate → diphosphate(3-) + adenylyl selenate  (cytoplasm)
   Genes: PAPSS1 [HGNC:8603] or PAPSS2 [HGNC:8604]
   Evidence: PMID 10679223

8. adenylyl-selenate kinase, EC 2.7.1.25
   ATP(4-) + adenylyl selenate → ADP(3-) + H+ + 3-Phosphoadenylylselenate  (cytoplasm)
   Genes: PAPSS1 [HGNC:8603] or PAPSS2 [HGNC:8604]
   Evidence: PMID 10679223

9. selenomethionine adenosyltransferase, EC 2.5.1.6
   H2O + ATP(4-) + selenomethionine → phosphate + diphosphate(3-) + L-adenosylselenomethionine  (cytoplasm)
   Genes: MAT1A [HGNC:6903] or (MAT2A [HGNC:6904] and MAT2B [HGNC:6905])

10. Se-adenosyl-seleno-L-methionine nuclear transport
   L-adenosylselenomethionine [cytoplasm] ⇌ L-adenosylselenomethionine [nucleus]
   Note: SAB based on yeast AMET transport

11. DNA (cytosine-5-)-methyltransferase, nucleus, EC 2.1.1.37
   DNA cytosine + L-adenosylselenomethionine → H+ + DNA 5-methylcytosine + L-adenosylselenohomocysteine  (nucleus)
   Genes: DNMT1 [HGNC:2976] or TRDMT1 [HGNC:2977] or DNMT3A [HGNC:2978] or DNMT3B [HGNC:2979]
   Note: SAB copied from DNAMTn

12. Se-adenosyl-seleno-L-homocysteine nuclear transport
   L-adenosylselenohomocysteine [cytoplasm] ⇌ L-adenosylselenohomocysteine [nucleus]
   Note: SAB based on yeast

13. RN0001, EC 1.14.13.8
   dioxygen + H+ + NADPH(4-) + selenomethionine → H2O + NADP(3-) + Selenomethionine se-oxide  (cytoplasm)

14. RN0002, EC 2.1.1.13
   5-methyltetrahydrofolate(2-) + Se-methylselenocysteine → H+ + (6S)-5,6,7,8-tetrahydrofolate(2-) + selenomethionine  (nucleus)
   Note: IT - fixed proton

15. RN0002, EC 2.1.1.13
   5-methyltetrahydrofolate(2-) + Se-methylselenocysteine → H+ + selenomethionine + (6S)-5,6,7,8-tetrahydrofolate(2-)  (endoplasmic reticulum)
   Note: IT - fixed proton

16. RN0001, EC 1.14.13.8
   dioxygen + H+ + NADPH(4-) + selenomethionine → H2O + NADP(3-) + Selenomethionine se-oxide  (endoplasmic reticulum)
   Genes: FMO1 [HGNC:3769] or FMO2 [HGNC:3770] or FMO3 [HGNC:3771] or FMO4 [HGNC:3772] or FMO5 [HGNC:3773]

Genes: PAPSS1, PAPSS2, DNMT1, TRDMT1, DNMT3A, DNMT3B, AHCYL2, AHCY, AHCYL1, SCLY, CTH, CBS, MAT1A, MAT2A, MAT2B, SEPHS1, SEPHS2, FMO1, FMO2, FMO3, FMO4, FMO5